microRNA: hsa-miR-99a-5p
Species: Homo sapiens
Database: miRTarBase
Content: experimentally tested microRNA to target interactions; genes are those of the organism named

Repressed targets with strong evidence (17):
- AGO2 (argonaute RISC catalytic component 2): Luciferase reporter assay, qRT-PCR, Western blot (site AAAGUUUUUAAAGAAUACGGGUC); PMID 24732044
- AKT1 (AKT serine/threonine kinase 1): Luciferase reporter assay (site CUGCGGGUU); Luciferase reporter assay (site AACUAUCCUGCGGGUU, AACUAUCGAGGCCCAA); PMID 25187230, 27158364
- BMPR2 (bone morphogenetic protein receptor type 2): Luciferase reporter assay, Western blotting, qRT-PCR (site CCCUCCUUCUUGUUAACGGGUAU); PMID 37354366
- CAPNS1 (calpain small subunit 1): Luciferase reporter assay, qRT-PCR, Western blot (site aACAAGCTCTGTCCACGGGTc); PMID 27994509
- CTDSPL (CTD small phosphatase like): Luciferase reporter assay (site guuuuuuaagguaaauacgggua); PMID 24191888
- FGFR3 (fibroblast growth factor receptor 3): Luciferase reporter assay, qRT-PCR, Western blot; Reporter assay;Western blot; Luciferase reporter assay, qRT-PCR, Western blot (site cucagagacugaaauuacgggua, cucagagactgaaauaugggcua); PMID 19843843, 21383697, 24456664
- FKBP5 (FKBP prolyl isomerase 5): FACS, Luciferase reporter assay, qRT-PCR, Western blot (site UUGAAUUUCAGUCCUUACGGGUA, UGGCUUCUGUUUAUAGGCGAA); PMID 24030073
- HOXA1 (homeobox A1): Luciferase reporter assay, Microarray, qRT-PCR, Western blot; Luciferase reporter assay, qRT-PCR, Western blot (site auccagagcagaguuuacggguc, auccagagcagaguuaugcccaa); PMID 24312487, 26417931
- IGF1R (insulin like growth factor 1 receptor): Luciferase reporter assay, qRT-PCR, Western blot (site UUAAGUCCAGUAGAUUACGGGUA, UUAAGUCCAGUAGAUAUGCCCAA); Luciferase reporter assay, qRT-PCR, Western blot (site TACGGGTA, TATAAATA); Luciferase reporter assay, qRT-PCR, Western blot; Immunoblot, Luciferase reporter assay, qRT-PCR (site GUAGAUUACGGGUAGUCAGU); Luciferase reporter assay, qRT-PCR (site UACGGGU); Luciferase reporter assay, qRT-PCR, Western blot, Other, Immunoblot; PMID 21878637, 21687694, 23503464, 24410957, 28315335, 26455324, 32526811, 20484036
- MTMR3 (myotubularin related protein 3): Luciferase reporter assay, qRT-PCR, Western blot (site caggugccaagagguuaugauacggguuucu); Luciferase reporter assay, qRT-PCR, Western blot; PMID 23731011, 33198772
- MTOR (mechanistic target of rapamycin kinase): Luciferase reporter assay, qRT-PCR, Western blot (site CCAUAACUUUAGAAAUACGGGUU, CCAUAACUUUAGAAAAUGCCCAU); FACS, Luciferase reporter assay, qRT-PCR, Western blot; Luciferase reporter assay, qRT-PCR, Western blot (site CAUAACUUUAGAAAUACGGGUUUUGACU, CAUAACUUUAGAAAUAAAAAUUUUGACU); Reporter assay;Western blot; Luciferase reporter assay, qRT-PCR, Western blot (site CCAUAACUUUAGAAAUACGGGUU); Luciferase reporter assay, Western blot; Luciferase reporter assay, qRT-PCR, Western blot (site ccauaacuuuagaaauacggguu); Luciferase reporter assay, qRT-PCR, Western blot (site ACCCGUA); ChIP-seq, Flow, Immunohistochemistry, Immunoprecipitaion, qRT-PCR, Western blot; Luciferase reporter assay, Microarray, qRT-PCR, Western blot; Immunoblot, Luciferase reporter assay, qRT-PCR; Luciferase reporter assay, qRT-PCR, Western blot (site AUCCAUAACUUUAGAAAUACGGGUU); Luciferase reporter assay (site UUUAGAAAUACGGGUU, UUUAGAAAUUGCCCAA); Flow, Immunohistochemistry, qRT-PCR, Western blot; Luciferase reporter assay, qRT-PCR, Western blot, FACS, Other, Reporter assay;Western blot, ChIP-seq, Flow, Immunohistochemistry, Immunoprecipitaion, Microarray, Immunoblot; PMID 21878637, 22299047, 23292834, 21383697, 22751686, 23762265, 23173671, 24668416, 24637915, 24810364, 24312487, 25348507 and 5 more
- NOX4 (NADPH oxidase 4): Luciferase reporter assay, qRT-PCR, Western blot (site AAAACUUUGUAUCGA---UACGGGUA); Luciferase reporter assay, Western blotting, qRT-PCR (site CUUUGUAUCGA------UACGGGUA); PMID 26986073, 35135443
- RAVER2 (ribonucleoprotein, PTB binding 2): Immunoprecipitaion, Luciferase reporter assay, Western blot; PMID 17637574
- SERPINE1 (serpin family E member 1): Luciferase reporter assay, Western blotting, qRT-PCR, In situ hybridization, Flow cytometry (site UGA); PMID 37531026
- SMARCA5 (SNF2 related chromatin remodeling ATPase 5): Western blot; Luciferase reporter assay, Microarray, qRT-PCR, Western blot; PMID 22525276, 24312487
- TRIB2 (tribbles pseudokinase 2): Luciferase reporter assay (site agccaguacuucaauuacggguu); PMID 24191888
- ZBTB7A (zinc finger and BTB domain containing 7A): Luciferase reporter assay, Western blotting, qRT-PCR, Immunoprecipitaion (IP), Flow cytometry (site GCACUUUGUAACGGAACGGGUAC); PMID 37498409

Weak evidence from CLASH, PMID 23622248 (108):
ADCY9, ADGRG6, ADO, AGO1, AP2B1, APEX1, ATP1A1, ATP5F1E, BRD7, CCDC6, CERS1, COL4A1, CTC1, CUL2, CUL3, DDHD1, DDX18, DDX3X, DDX42, DDX46, DHCR24, DLD, DNAJA3, DOCK11, E4F1,
EIF5A, EXTL3, FAM171B, FOSL2, FOXRED2, GDE1, GLUD1, GNAL, GOLGA3, GTF2H1, GTF2H2C, GTF2I, GXYLT1, HADHB, HEMK2, ITM2B, JPH1, LMAN2, LRIG3, MAPK6, MARK2, MCM8, MED12, METTL23, MON1B,
MRPS33, MT-CO2, MT-ND3, MYL2, N4BP2, NDE1, NDUFA2, NFE2L1, NFU1, NPM3, ORC5, ORMDL1, P2RY11, PALM2AKAP2, PLSCR1, POGK, PPM1A, PSMA2, PUM1, RAD51C, RARS1, RASAL2, RB1, RCN2, RNF187,
RPL36A, RPL37A, RPL7L1, RPS15, RPS26, RPS6, RUNDC3B, SALL2, SEC13, SGPP2, SNRNP200, SPIRE1, SRPK1, SRSF10, STEAP4, SUDS3, SYNJ2BP, TMEM209, TNRC6B, TOMM22, TPPP3, TTC38, TUBG1, TYMS, UBA2,
UBB, UQCR10, UTP4, VPS45, WHAMM, ZBTB4, ZNF367, ZNG1A

Weak evidence from HITS-CLIP, PMID 28735896 (1):
IFIT3

Weak evidence from Microarray, qRT-PCR, PMID 22815788 (2):
- GRHL1 (grainyhead like transcription factor 1)
- PPP1CB (protein phosphatase 1 catalytic subunit beta)

Weak evidence from PAR-CLIP, PMID 21572407 (1):
CDC50A

Weak evidence from PAR-CLIP, PMID 22012620 (1):
SMPDL3B

Weak evidence from PAR-CLIP, PMID 23446348 (1):
KBTBD8

Weak evidence from Sequencing, PMID 20371350 (4):
- COQ2 (coenzyme Q2, polyprenyltransferase)
- MEF2D (myocyte enhancer factor 2D)
- SKI (SKI proto-oncogene)
- TRIB1 (tribbles pseudokinase 1)
